Organism: Mus musculus

Receptors in cell-cell communication lists:
1. Tnfsf10 (Tumor necrosis factor ligand superfamily member 10): listed by Baccin 2020, OmniPath ligrecextra; most lists have ligand and receptor the other way round; membrane ligand; curators' verdict: not expressed; PMID 9520411, 12221720
2. Vtn (Vitronectin): listed by NicheNet v1, Yuzwa 2016; most lists have ligand and receptor the other way round; predicted
3. Tnfrsf11a (Tumor necrosis factor receptor superfamily member 11A): listed by NicheNet v1; predicted

Ligand: Tnfrsf11b
Protein name: Tumor necrosis factor receptor superfamily member 11B